Reaction: Cellohexaose + H2O <=> Cellopentaose + D-Glucose
KEGG reaction R06109

Equation
Cellohexaose + H2O <=> Cellopentaose + D-Glucose

Compounds
  H2O (C00001, H2O)
  D-Glucose (C00031, C6H12O6)

Enzymes
  glucan 1,4-beta-glucosidase (EC 3.2.1.74)

Comment
  Same as: R05142
